A compound

[Properties]
* Formula: C12H8O2S
* Exact mass: 216.0245
* Mol weight: 216.26

[Reactions]
* cis-1,2-Dihydroxy-1,2-dihydrodibenzothiophene + NAD+ <=> this compound + NADH + H+ (R05310, EC 1.3.1.60)

The compound described above: 1,2-Dihydroxydibenzothiophene
KEGG compound C06722

[Cross-references]
* PubChem: 8945
* NIKKAJI: J2.763.695K
